Reaction: (S)-cheilanthifoline + [Reduced NADPH---hemoprotein reductase] + O2 = (S)-stylopine + [Oxidized NADPH---hemoprotein reductase] + 2 H2O
Not balanced or not checked.

The same reaction in each source database:
- KEGG: (S)-Cheilanthifoline + [Reduced NADPH---hemoprotein reductase] + Oxygen <=> Stylopine + [Oxidized NADPH---hemoprotein reductase] + 2 H2O

Names: (S)-cheilanthifoline,[reduced NADPH---hemoprotein reductase]:oxygen oxidoreductase (methylenedioxy-bridge-forming); (S)-stylopine synthase
EC numbers: 1.14.19.64 ((S)-stylopine synthase)
Source identifiers: KEGG R04690
MetaNetX MNXR148902
